Reaction: 2-Hydroxy-2,27-secorifampicin (MNXM1556155) + NADP(+) (MNXM5) + H2O (WATER) = H(+) (MNXM1) + O2 (MNXM735438) + NADPH (MNXM738702) + rifampicin (MNXM740424)
Mass and charge balanced.

The same reaction in each source database:
- KEGG: Rifampicin + NADPH + Oxygen + H+ <=> 2-Hydroxy-2,27-secorifampicin + NADP+ + H2O

Names: rifampicin:NADPH:oxygen oxidoreductase (2'-N-hydroxyrifampicin-forming); rifampicin monooxygenase
EC numbers: 1.14.13.211 (rifampicin monooxygenase)
Source identifiers: KEGG R11152
MetaNetX MNXR114451
